capseal II
Homo sapiens, Comparative Toxicogenomics Database, MeSH C571006

Capseal II results in decreased expression of mRNA:
- NOS2 (PMID 20850672)

Capseal II results in decreased expression of protein:
- PTGS2 (PMID 20850672)

Capseal II results in increased expression of mRNA:
- SPARC (PMID 20850672)
